Curated chemical-gene interactions, Comparative Toxicogenomics Database
Organism: Gallus gallus

Effects on cell and tissue processes:
- Amphibian Venoms inhibits the reaction [[the compound affects regulation of skeletal muscle contraction by neural stimulation via neuromuscular junction] which results in increased negative regulation of striated muscle contraction], in Neck Muscles (PMID 29174112)
- [the compound affects regulation of skeletal muscle contraction by neural stimulation via neuromuscular junction] which results in increased negative regulation of striated muscle contraction, in Neck Muscles (PMID 29174112)
- Amphibian Venoms inhibits the reaction [the compound affects regulation of skeletal muscle contraction by neural stimulation via neuromuscular junction], in Neck Muscles (PMID 29174112)
- the compound affects regulation of skeletal muscle contraction by neural stimulation via neuromuscular junction, in Neck Muscles (PMID 29174112)

Compound: Curare (MeSH D003472)
